Strength of cholinergic tone dictates the polarity of dopamine D2 receptor modulation of striatal cholinergic interneuron excitability in DYT1 dystonia
Strength of cholinergic tone dictates the polarity of dopamine D2 receptor modulation of striatal cholinergic interneuron excitability in DYT1 dystonia. Mariangela Scarduzio, et al. Exp Neurol. ;295:162-175. PMC5561742, Figure 8

In TorAΔE/+ mice, an increase in striatal cholinergic tone and ChI muscarinic M2/M4 autoreceptor activation switch the coupling of D2Rs from Gi/o (left panel) towards a non-canonical β-arrestin signaling pathway (right panel). This in turn enhances ChIs spontaneous firing, reversing the physiological inhibitory modulation of dopamine D2Rs on this class of interneurons.
